Pathway: siroheme biosynthesis
Organism: Psychromonas ingrahamii (strain DSM 17664 / CCUG 51855 / 37)

Class: Porphyrin-containing compound metabolism

Sub-pathway: precorrin-2 from uroporphyrinogen III
Step 1 of 1: Siroheme synthase, gene cysG (Ping_0298), UniProt A1SRP9, EC 2.1.1.107, 1.3.1.76, 4.99.1.4
  uroporphyrinogen III + 2 S-adenosyl-L-methionine = precorrin-2 + 2 S-adenosyl-L-homocysteine + H(+) [RHEA:32459]
  precorrin-2 + NAD(+) = sirohydrochlorin + NADH + 2 H(+) [RHEA:15613]
  siroheme + 2 H(+) = sirohydrochlorin + Fe(2+) [RHEA:24360]
  Evidence for the pathway: by sequence model

Sub-pathway: sirohydrochlorin from precorrin-2
Step 1 of 1: Siroheme synthase, gene cysG (Ping_0298), UniProt A1SRP9, EC 2.1.1.107, 1.3.1.76, 4.99.1.4
  uroporphyrinogen III + 2 S-adenosyl-L-methionine = precorrin-2 + 2 S-adenosyl-L-homocysteine + H(+) [RHEA:32459]
  precorrin-2 + NAD(+) = sirohydrochlorin + NADH + 2 H(+) [RHEA:15613]
  siroheme + 2 H(+) = sirohydrochlorin + Fe(2+) [RHEA:24360]
  Evidence for the pathway: by sequence model

Sub-pathway: siroheme from sirohydrochlorin
Step 1 of 1: Siroheme synthase, gene cysG (Ping_0298), UniProt A1SRP9, EC 2.1.1.107, 1.3.1.76, 4.99.1.4
  uroporphyrinogen III + 2 S-adenosyl-L-methionine = precorrin-2 + 2 S-adenosyl-L-homocysteine + H(+) [RHEA:32459]
  precorrin-2 + NAD(+) = sirohydrochlorin + NADH + 2 H(+) [RHEA:15613]
  siroheme + 2 H(+) = sirohydrochlorin + Fe(2+) [RHEA:24360]
  Evidence for the pathway: by sequence model
